Relations of Homo sapiens NEIL2 in Comparative Toxicogenomics Database, through Pathway Commons
This database curates links between chemicals and genes. Its gene-to-gene pairs are inferred by rule, often only because both genes are linked to the same chemical, so the cited papers may not show a direct effect.

NEIL2 has its expression controlled by NOG [PMID 27188386].
NEIL2 has its state changed by ATOX1 [PMID 20622253, 32278528]; ATP7A [PMID 11350187, 14985339, 15467011, 15923132, 20622253, 21336677 and 5 more]; ATP7B [PMID 16549536, 20622253, 24368744, 24522273, 32278528]; B2M [PMID 16841247, 20622253]; CLDN3 [PMID 20622253, 23053666]; CLDN4 [PMID 20622253, 23053666]; CP [PMID 20622253, 20801540]; FTH1 [PMID 20622253]; FTL [PMID 16822677, 20622253]; FTMT [PMID 20622253, 21616139]; FXN [PMID 16120311, 20622253]; HAMP [PMID 16460831, 16648237, 20622253]; HFE [PMID 10085150, 12393473, 16823846, 16841247, 16877869, 17047092 and 3 more]; HMOX1 [PMID 15602829, 19136476, 20622253]; MT2A [PMID 20622253, 21328412]; MTHFR [PMID 20622253, 24583748]; NGB [PMID 19154338, 20622253]; SCO1 [PMID 20622253, 21563821]; SCO2 [PMID 20622253, 21563821, 23345593]; SELENBP1 [PMID 20622253, 23720494]; SLC11A2 [PMID 12220667, 12388109, 16039939, 16841247, 20622253, 22666436 and 2 more]; SLC31A1 [PMID 20622253, 25594011, 32278528]; SLC31A2 [PMID 20622253, 24522273]; SLC39A8 [PMID 20622253, 22898811]; SMIM1 [PMID 20622253, 23720494].
NEIL2 has its state changed by SOD1 [PMID 16272461, 20622253]; SOD2 [PMID 18760346, 20622253]; TF [PMID 2308257, 8782865, 11335103, 16988841, 20622253]; TFRC [PMID 17091493, 17101452, 20622253, 24964743, 34648132]; TMPRSS6 [PMID 19820698, 19820699, 20622253]; TNF [PMID 16793930, 20622253].
NEIL2 is affected by 1,1,1-Trichloro-2-(o-chlorophenyl)-2-(p-chlorophenyl)ethane [PMID 19371625]; 17beta-estradiol [PMID 22574217, 31614463]; Arsenic [PMID 25304211]; CGP 52608 [PMID 28238834]; Copper [PMID 20971185]; FREE Fe; Iron; N(alpha)-methyl-L-tryptophan [PMID 31054353]; Resveratrol [PMID 19371625]; afimoxifene [PMID 21233418]; benzo[a]pyrene [PMID 27901495]; cadmium atom [PMID 35301059]; caffeine [PMID 35688186]; cisplatin [PMID 27392435]; cyclosporin A [PMID 25562108]; diethylstilbestrol [PMID 36621641]; dorsomorphin [PMID 27188386]; estrogen [PMID 21233418]; genistein [PMID 19371625]; ketoconazole [PMID 36621641]; lead(0) [PMID 28903495]; mercury dibromide [PMID 26272509, 27188386]; methotrexate [PMID 24449571]; phenylmercury acetate [PMID 26272509, 27188386]; silicon dioxide [PMID 25895662].
NEIL2 is affected by sunitinib [PMID 31533062]; temozolomide [PMID 31758290]; tris(2-butoxyethyl) phosphate [PMID 29024780]; uranium atom [PMID 15672453]; zearalenone [PMID 19371625].
NEIL2 is in a complex with RORA.